Pathway figure: De novo Transcriptome Analysis Revealed Genes Involved in Flavonoid and Vitamin C Biosynthesis in Phyllanthus emblica (L.)
Paper: De novo Transcriptome Analysis Revealed Genes Involved in Flavonoid and Vitamin C Biosynthesis in Phyllanthus emblica (L.). Avneesh Kumar, et al. Front Plant Sci. 2016;7:1610. PMC5081490, F7

Caption: P. emblica unigenes involved in LAA (vitamin C) biosynthetic pathway. Number in brackets indicates the number of unigenes identified for the corresponding gene.
